Possible mechanisms of autophagy in mammalian cells
Crosstalk Between Apoptosis and Autophagy: Molecular Mechanisms and Therapeutic Strategies in Cancer. Abdelouahid El-Khattouti, et al. J Cell Death. 2013;6:37-55. PMC4147769, F2

Possible mechanisms of autophagy in mammalian cells. The formation of autophagosomes is mediated by a conserved pathway in all mammalian cells in response to variable cellular stresses. Cellular stress that results from the availability of nutrients (starvation) or from the exposure to growth factors such as endothelial growth factor (EGF) lead to activation of PI3K-I/Akt and MAPK/ERK signaling, respectively. ULK-Atg13-FIP200 complexes mediate mTOR signaling downstream of the autophagy machinery. Starvation or growth factor treatment suppresses mTOR-mediated phosphorylation of ULK and Atg13 resulting in ULK-mediated phosphorylations of Atg13, FIP200, and ULK itself, and subsequently to membrane nucleation. Downstream of the TOR-suppressive signaling pathway, Atg proteins function to form the autophagosome. The PI3 kinase complex (class III) including Beclin-1/Atg6 is required to initiate autophagosome formation. Elongation of the isolation membrane requires Atg12 and Atg8 (LC3) ubiquitin-like modification systems. A ubiquitin-like protein, Atg12, is conjugated with Atg5 and forms a large complex with Atg16L1. LC3, a ubiquitin-like protein, associates with both the isolation membrane and the completed autophagosome as a conjugate with phosphatidylethanolamine.

Candidate Homo sapiens genes, from OCR of the figure and alias matching: MTOR, ATG13, PI3, ATG14, ATG5, ATG16L1, ATG12, ATG3, ATG10, ATG7
Candidate Mus musculus genes, from OCR of the figure and alias matching: Mtor, Atg13, Atg14, Atg5, Atg16l1, Atg12, Atg3, Atg10, Atg7
